# Lipids (part 3 of 6)
KEGG BRITE hierarchy br08002

[SP Sphingolipids]
    G00051 Gal-beta1->3Gal-beta1->4GlcNAc-beta1->3Gal-beta1->4Glc-beta1->1'Cer
    G00052 Gal-alpha1->3(Fuc-alpha1->2)Gal-beta1->4GlcNAc-beta1->3Gal-beta1->4Glc-beta1->1'Cer (Type 2B)
    G00054 GalNAc-alpha1->3(Fuc-alpha1->2)Gal-beta1->4GlcNAc-beta1->3Gal-beta1->4Glc-beta1->1'Cer (Type 2A)
    G00055 Fuc-alpha1->2Gal-beta1->4GlcNAc-beta1->3Gal-beta1->4Glc-beta1->1'Cer (Type 2H)
    G00056 Fuc-alpha1->2Gal-beta1->4(Fuc-alpha1->3)GlcNAc-beta1->3Gal-beta1->4Glc-beta1->1'Cer
    G00057 Gal-beta1->3GalNAc-alpha1->3(Fuc-alpha1->2)Gal-beta1->4GlcNAc-beta1->3Gal-beta1->4Glc-beta1->1'Cer
    G00058 Fuc-alpha1->2Gal-beta1->3GalNAc-alpha1->3(Fuc-alpha1->2)Gal-beta1->4GlcNAc-beta1->3Gal-beta1->4Glc-beta1->1'Cer (Type 3H)
    G00059 GalNAc-alpha1->3(Fuc-alpha1->2)Gal-beta1->3GalNAc-alpha1->3(Fuc-alpha1->2)Gal-beta1->4GlcNAc-beta1->3Gal-beta1->4Glc-beta1->1'Cer (Type 3A)
    G00060 Gal-beta1->4(Fuc-alpha1->3)GlcNAc-beta1->3Gal-beta1->4Glc-beta1->1'Cer (SSEA-1)
    G00428 Gal-alpha1->4Gal-beta1->4GlcNAc-beta1->3Gal-beta1->4Glc-beta1->1'Cer
    G00889 GalNAc-beta1->3Gal-beta1->4GlcNAc-beta1->3Gal-beta1->4Glc-beta1->1'Cer
    G00066 GlcNAc-beta1->3Gal-beta1->4GlcNAc-beta1->3Gal-beta1->4Glc-beta1->1'Cer (nLc5Cer)
    G00174 GlcNAc-beta1->6Gal-beta1->4GlcNAc-beta1->3Gal-beta1->4Glc-beta1->1'Cer
    G00067 Gal-beta1->4GlcNAc-beta1->3Gal-beta1->4GlcNAc-beta1->3Gal-beta1->4Glc-beta1->1'Cer (nLc6Cer)
    G00071 Fuc-alpha1->2Gal-beta1->4GlcNAc-beta1->3Gal-beta1->4GlcNAc-beta1->3Gal-beta1->4Glc-beta1->1'Cer
    G00083 Gal-alpha1->3(Fuc-alpha1->2)Gal-beta1->4GlcNAc-beta1->3Gal-beta1->4GlcNAc-beta1->3Gal-beta1->4Glc-beta1->1'Cer
    G00072 GalNAc-alpha1->3(Fuc-alpha1->2)Gal-beta1->4GlcNAc-beta1->3Gal-beta1->4GlcNAc-beta1->3Gal-beta1->4Glc-beta1->1'Cer
    G00073 Gal-beta1->3GalNAc-alpha1->3(Fuc-alpha1->2)Gal-beta1->4GlcNAc-beta1->3Gal-beta1->4GlcNAc-beta1->3Gal-beta1->4Glc-beta1->1'Cer
    G00074 Fuc-alpha1->2Gal-beta1->3GalNAc-alpha1->3(Fuc-alpha1->2)Gal-beta1->4GlcNAc-beta1->3Gal-beta1->4GlcNAc-beta1->3Gal-beta1->4Glc-beta1->1'Cer
    G00075 GalNAc-alpha1->3(Fuc-alpha1->2)Gal-beta1->3GalNAc-alpha1->3(Fuc-alpha1->2)Gal-beta1->4GlcNAc-beta1->3Gal-beta1->4GlcNAc-beta1->3Gal-beta1->4Glc-beta1->1'Cer
    G00081 Fuc-alpha1->2Gal-beta1->4(Fuc-alpha1->3)GlcNAc-beta1->3Gal-beta1->4GlcNAc-beta1->3Gal-beta1->4Glc-beta1->1'Cer
    G00082 Fuc-alpha1->2Gal-beta1->4(Fuc-alpha1->3)GlcNAc-beta1->3Gal-beta1->4(Fuc-alpha1->3)GlcNAc-beta1->3Gal-beta1->4Glc-beta1->1'Cer
    G00089 Gal-beta1->4(Fuc-alpha1->3)GlcNAc-beta1->3Gal-beta1->4GlcNAc-beta1->3Gal-beta1->4Glc-beta1->1'Cer
    G00090 Gal-beta1->4(Fuc-alpha1->3)GlcNAc-beta1->3Gal-beta1->4(Fuc-alpha1->3)GlcNAc-beta1->3Gal-beta1->4Glc-beta1->1'Cer
    G00077 Gal-beta1->4GlcNAc-beta1->3(GlcNAc-beta1->6)Gal-beta1->4GlcNAc-beta1->3Gal-beta1->4Glc-beta1->1'Cer
    G00078 Gal-beta1->4GlcNAc-beta1->3(Gal-beta1->4GlcNAc-beta1->6)Gal-beta1->4GlcNAc-beta1->3Gal-beta1->4Glc-beta1->1'Cer
    G00079 Fuc-alpha1->2Gal-beta1->4GlcNAc-beta1->3(Fuc-alpha1->2Gal-beta1->4GlcNAc-beta1->6)Gal-beta1->4GlcNAc-beta1->3Gal-beta1->4Glc-beta1->1'Cer
    G00080 Gal-alpha1->3(Fuc-alpha1->2)Gal-beta1->4GlcNAc-beta1->3(Gal-alpha1->3(Fuc-alpha1->2)Gal-beta1->4GlcNAc-beta1->6)Gal-beta1->4GlcNAc-beta1->3Gal-beta1->4Glc-beta1->1'Cer
    G00076 Gal-beta1->4GlcNAc-beta1->3Gal-beta1->4(Fuc-alpha1->3)GlcNAc-beta1->3Gal-beta1->4Glc-beta1->1'Cer
    G00068 GlcNAc-beta1->3Gal-beta1->4GlcNAc-beta1->3Gal-beta1->4GlcNAc-beta1->3Gal-beta1->4Glc-beta1->1'Cer (nLc7Cer)
    G00069 Gal-beta1->4GlcNAc-beta1->3Gal-beta1->4GlcNAc-beta1->3Gal-beta1->4GlcNAc-beta1->3Gal-beta1->4Glc-beta1->1'Cer (nLc8Cer)
    G00084 Gal-beta1->4(Fuc-alpha1->3)GlcNAc-beta1->3Gal-beta1->4GlcNAc-beta1->3Gal-beta1->4GlcNAc-beta1->3Gal-beta1->4Glc-beta1->1'Cer
    G00085 Gal-beta1->4(Fuc-alpha1->3)GlcNAc-beta1->3Gal-beta1->4(Fuc-alpha1->3)GlcNAc-beta1->3Gal-beta1->4GlcNAc-beta1->3Gal-beta1->4Glc-beta1->1'Cer
    G00086 Gal-beta1->4(Fuc-alpha1->3)GlcNAc-beta1->3Gal-beta1->4(Fuc-alpha1->3)GlcNAc-beta1->3Gal-beta1->4(Fuc-alpha1->3)GlcNAc-beta1->3Gal-beta1->4Glc-beta1->1'Cer
    G05559 GalNAc-beta1->4(Gal-alpha1->3Gal-beta1->4GlcNAc-beta1->3)LacCer
  SP0506 Galalpha1-3Galbeta1-4Glc- (Isoglobo series)
    G00403 Gal-alpha1->3Gal-beta1->4Glc-beta1->1'Cer (iGb3Cer)
    G00392 GalNAc-beta1->3Gal-alpha1->3Gal-beta1->4Glc-beta1->1'Cer (iGb4Cer)
    G02977 GalNAc-alpha1->3GalNAc-beta1->3Gal-alpha1->3Gal-beta1->4Glc-beta1->1'Cer (iGb5Cer)
    G06979 Fuc-alpha1->2Gal-alpha1->3Gal-beta1->4Glc-beta1->1'Cer
  SP0507 Manalpha1-3Manbeta1-4Glc- (Mollu series)
    G01202 Man-alpha1->3Man-beta1->4Glc-beta1->1'Cer
    G01994 Man-alpha1->3(Xyl-beta1-2)Man-beta1->4Glc-beta1->1'Cer
    G03121 GlcNAc-beta1->2Man-alpha1->3Man-beta1->4Glc-beta1->1'Cer (Ml4Cer)
    G03045 GlcNAc-beta1->2Man-alpha1->3(Xyl-beta1-2)Man-beta1->4Glc-beta1->1'Cer
  SP0508 GlcNAcbeta1-3Manbeta1-4Glc- (Arthro series)
    G00708 GalNAc-beta1->4GlcNAc-beta1->3Man-beta1->4Glc-beta1->1'Cer (Ar4Cer)
    G00849 GalNAc-alpha1->4GalNAc-beta1->4GlcNAc-beta1->3Man-beta1->4Glc-beta1->1'Cer (Ar5Cer)
  SP0509 Gal- (Gala series)
    G00497 Gal-alpha1->4Gal-beta1->1'Cer
  SP0500 Other Neutral glycosphingolipids
SP06 Acidic glycosphingolipids
  SP0601 Gangliosides
    G00047 Neu5Ac-alpha2->3Gal-beta1->3GlcNAc-beta1->3Gal-beta1->4Glc-beta1->1'Cer
    G00048 Neu5Ac-alpha2->3Gal-beta1->3(Fuc-alpha1->4)GlcNAc-beta1->3Gal-beta1->4Glc-beta1->1'Cer
    G00061 Neu5Ac-alpha2->6Gal-beta1->4GlcNAc-beta1->3Gal-beta1->4Glc-beta1->1'Cer
    G00062 Neu5Ac-alpha2->3Gal-beta1->4GlcNAc-beta1->3Gal-beta1->4Glc-beta1->1'Cer
    G00063 Neu5Ac-alpha2->3Gal-beta1->4(Fuc-alpha1->3)GlcNAc-beta1->3Gal-beta1->4Glc-beta1->1'Cer
    G00064 Neu5Ac-alpha2->8Neu5Ac-alpha2->3Gal-beta1->4GlcNAc-beta1->3Gal-beta1->4Glc-beta1->1'Cer
    G00087 Neu5Ac-alpha2->6Gal-beta1->4GlcNAc-beta1->3Gal-beta1->4GlcNAc-beta1->3Gal-beta1->4Glc-beta1->1'Cer
    G00088 Neu5Ac-alpha2->3Gal-beta1->4GlcNAc-beta1->3Gal-beta1->4GlcNAc-beta1->3Gal-beta1->4Glc-beta1->1'Cer
    G00091 Neu5Ac-alpha2->3Gal-beta1->4(Fuc-alpha1->3)GlcNAc-beta1->3Gal-beta1->4GlcNAc-beta1->3Gal-beta1->4Glc-beta1->1'Cer
    G00065 Neu5Ac-alpha2->8Neu5Ac-alpha2->8Neu5Ac-alpha2->3Gal-beta1->4GlcNAc-beta1->3Gal-beta1->4Glc-beta1->1'Cer
    G00098 Neu5Ac-alpha2->3Gal-beta1->3GalNAc-beta1->3Gal-alpha1->4Gal-beta1->4Glc-beta1->1'Cer
    G00181 Neu5Ac-alpha2->3Gal-beta1->3(Neu5Ac-alpha2->6)GalNAc-beta1->3Gal-alpha1->4Gal-beta1->4Glc-beta1->1'Cer
    G00101 Neu5Ac-alpha2->6(Neu5Ac-alpha2->3)Gal-beta1->3GalNAc-beta1->3Gal-alpha1->4Gal-beta1->4Glc-beta1->1'Cer
    G00100 Neu5Ac-alpha2->8Neu5Ac-alpha2->3Gal-beta1->3GalNAc-beta1->3Gal-alpha1->4Gal-beta1->4Glc-beta1->1'Cer
    G00108 Neu5Ac-alpha2->3Gal-beta1->4Glc-beta1->1'Cer (GM3)
    G00109 GalNAc-beta1->4(Neu5Ac-alpha2->3)Gal-beta1->4Glc-beta1->1'Cer (GM2)
    G00110 Gal-beta1->3GalNAc-beta1->4(Neu5Ac-alpha2->3)Gal-beta1->4Glc-beta1->1'Cer (GM1a)
    G00111 Neu5Ac-alpha2->3Gal-beta1->3GalNAc-beta1->4(Neu5Ac-alpha2->3)Gal-beta1->4Glc-beta1->1'Cer (GD1a)
    G00112 Neu5Ac-alpha2->8Neu5Ac-alpha2->3Gal-beta1->3GalNAc-beta1->4(Neu5Ac-alpha2->3)Gal-beta1->4Glc-beta1->1'Cer (GT1a)
    G00113 Neu5Ac-alpha2->8Neu5Ac-alpha2->3Gal-beta1->4Glc-beta1->1'Cer (GD3)
    G00114 GalNAc-beta1->4(Neu5Ac-alpha2->8Neu5Ac-alpha2->3)Gal-beta1->4Glc-beta1->1'Cer (GD2)
    G00115 Gal-beta1->3GalNAc-beta1->4(Neu5Ac-alpha2->8Neu5Ac-alpha2->3)Gal-beta1->4Glc-beta1->1'Cer (GD1b)
    G00116 Neu5Ac-alpha2->3Gal-beta1->3GalNAc-beta1->4(Neu5Ac-alpha2->8Neu5Ac-alpha2->3)Gal-beta1->4Glc-beta1->1'Cer (GT1b)
    G00117 Neu5Ac-alpha2->8Neu5Ac-alpha2->3Gal-beta1->3GalNAc-beta1->4(Neu5Ac-alpha2->8Neu5Ac-alpha2->3)Gal-beta1->4Glc-beta1->1'Cer (GQ1b)
    G00118 Neu5Ac-alpha2->8Neu5Ac-alpha2->8NeuA5c-alpha2->3Gal-beta1->4Glc-beta1->1'Cer (GT3)
    G00119 GalNAc-beta1->4(Neu5Ac-alpha2->8Neu5Ac-alpha2->8NeuA5c-alpha2->3)Gal-beta1->4Glc-beta1->1'Cer (GT2)
    G00120 Gal-beta1->3GalNAc-beta1->4(Neu5Ac-alpha2->8Neu5Ac-alpha2->8NeuA5c-alpha2->3)Gal-beta1->4Glc-beta1->1'Cer (GT1c)
    G00121 Neu5Ac-alpha2->3Gal-beta1->3GalNAc-beta1->4(Neu5Ac-alpha2->8Neu5Ac-alpha2->8NeuA5c-alpha2->3)Gal-beta1->4Glc-beta1->1'Cer (GQ1c)
    G00122 Neu5Ac-alpha2->8Neu5Ac-alpha2->3Gal-beta1->3GalNAc-beta1->4(Neu5Ac-alpha2->8Neu5Ac-alpha2->8NeuA5c-alpha2->3)Gal-beta1->4Glc-beta1->1'Cer (GP1c)
    G00125 Neu5Ac-alpha2->3Gal-beta1->3GalNAc-beta1->4Gal-beta1->4Glc-beta1->1'Cer (GM1b)
    G00167 GalNAc-beta1->4(Neu5Ac-alpha2->3)Gal-beta1->3GalNAc-beta1->4Gal-beta1->4Glc-beta1->1'Cer
    G00127 Neu5Ac-alpha2->3Gal-beta1->3(Neu5Ac-alpha2->6)GalNAc-beta1->4Gal-beta1->4Glc-beta1->1'Cer
    G00128 Neu5Ac-alpha2->3Gal-beta1->3(Neu5Ac-alpha2->6)GalNAc-beta1->4(Neu5Ac-alpha2->3)Gal-beta1->4Glc-beta1->1'Cer
    G00129 Neu5Ac-alpha2->3Gal-beta1->3(Neu5Ac-alpha2->6)GalNAc-beta1->4(Neu5Ac-alpha2->8Neu5Ac-alpha2->3)Gal-beta1->4Glc-beta1->1'Cer
    G00168 GalNAc-beta1->4(Neu5Ac-alpha2->3)Gal-beta1->3GalNAc-beta1->4(Neu5Ac-alpha2->3)Gal-beta1->4Glc-beta1->1'Cer
    G00126 Neu5Ac-alpha2->8Neu5Ac-alpha2->3Gal-beta1->3GalNAc-beta1->4Gal-beta1->4Glc-beta1->1'Cer (GD1c)
    G00130 Neu5Ac-alpha2->6GalNAc-beta1->4Gal-beta1->4Glc-beta1->1'Cer
    G00131 Gal-beta1->3(Neu5Ac-alpha2->6)GalNAc-beta1->4Gal-beta1->4Glc-beta1->1'Cer
    G00132 Gal-beta1->3(Neu5Ac-alpha2->8Neu5Ac-alpha2->6)GalNAc-beta1->4Gal-beta1->4Glc-beta1->1'Cer
    G00176 GalNAc-beta1->4Neu5Ac-alpha2->3Gal-beta1->4Glc-beta1->1'Cer
    G00317 Neu5Ac-alpha2->3Gal-beta1->1'Cer (GM4)
    G00453 Neu5Gc-alpha2->8Neu5Gc2->3Gal-beta1->4Glc-beta1->1'Cer
    G01185 Neu5Ac-alpha2->6Gal-beta1->4Glc-beta1->1'Cer
    G12227 GalNAc-beta1->4(Neu5Ac-alpha2->3)Gal-beta1->3GlcNAc-beta1->3Gal-beta1->4Glc-beta1->1'Cer
  SP0602 Sulfoglycosphingolipids (sulfatides)
    G10258 S-3Gal-beta1->4Glc-beta1->1'Cer (SM3)
    G11122 S-3Gal-beta1->1'Cer
    G10524 S-3Gal-alpha1->4Gal-beta1->1'Cer
    C22467 GalNAc-beta1->4-S-3Gal-beta1->4Glc-beta1->1'Cer (SM2a)
    G10436 S-3GalNAc-beta1->3Gal-alpha1->4Gal-beta1->4Glc-beta1->1'Cer
    G10289 S-3Gal-beta1->3GalNAc-beta1->4Gal-beta1->4Glc-beta1->1'Cer
    C03405 Lactosylceramide sulfate
    C06125 Sulfatide
    C06127 Digalactosylceramidesulfate
  SP0603 Glucuronosphingolipids
    G12554 GlcA-beta1->1'Cer
  SP0604 Phosphoglycosphingolipids
  SP0600 Other Acidic glycosphingolipids
SP07 Basic glycosphingolipids
  C01747 Psychosine
SP08 Amphoteric glycosphingolipids
  C02744 Psychosine sulfate
  C13937 Cholinephosphorylmannosylneogalabiaosylceramide
  C13938 Cholinephosphorylneogalatriaosylceramide
SP09 Arsenosphingolipids
SP00 Other Sphingolipids

[ST Sterol lipids]
ST01 Sterols
  ST0101 Cholesterol and derivatives
    C00187 Cholesterol
    C15519 25-Hydroxycholesterol
    C05418 Cholesterol-5beta,6beta-epoxide
    C15992 Cholesterol-5alpha,6alpha-epoxide
    C15632 24(S),25-Epoxycholesterol
    C00599 Cholest-4-en-3-one
    C13550 Cerebrosterol
    C05425 3beta,5alpha,6beta-Cholestanetriol
    C22446 22-Hydroxycholesterol
    C22447 22,26-Dihydroxycholesterol
    C22448 16alpha,22,26-Trihydroxycholesterol
    C01164 7-Dehydrocholesterol
    C01189 Lathosterol
    C01724 Lanosterol
    C05109 24,25-Dihydrolanosterol
    C01802 Desmosterol
    C03594 7alpha-Hydroxycholesterol
    C05455 7alpha-Hydroxycholest-4-en-3-one
    C03855 Cholesteryl-beta-D-glucoside
    C04453 4alpha-Methyl-5alpha-cholest-7-en-3-one
    C04525 24-Methylene-5alpha-cholest-8-en-3beta-ol
    C04530 4,4-Dimethyl-5alpha-cholest-7-en-3beta-ol
    C15915 4,4-Dimethyl-5alpha-cholesta-8-en-3beta-ol
    C04814 4beta-Hydroxymethyl-4alpha-methyl-5alpha-cholest-7-en-3beta-ol
    C05104 Delta7,24-Cholestadien-3beta-ol
    C05108 14-Demethyllanosterol
    C05110 4alpha-Methylcholesta-8-en-3beta-ol
    C05111 Methostenol
    C05439 5alpha-Cholesta-7,24-dien-3beta-ol
    C05499 17alpha,20alpha-Dihydroxycholesterol
    C05500 20alpha-Hydroxycholesterol
    C05501 20alpha,22beta-Dihydroxycholesterol
    C05502 22beta-Hydroxycholesterol
    C15610 27-Hydroxycholesterol
    C06341 7-alpha,27-Dihydroxycholesterol
    C11455 4,4-Dimethyl-5alpha-cholesta-8,14,24-trien-3beta-ol
    C11509 3beta-Hydroxy-4beta-methyl-5alpha-cholest-7-ene-4alpha-carbaldehyde
    C08825 Lophenol
    C08833 Pollinastanol
    C05103 4alpha-Methylzymosterol
    C05437 Zymosterol
    C03845 5alpha-Cholest-8-en-3beta-ol
    C12978 Epidihydrocholesterin
    C05107 7-Dehydrodesmosterol
    C15337 Allocholesterol
    C22112 4alpha-Carboxy-5alpha-cholesta-8,24-dien-3beta-ol
    C15816 3-Keto-4-methylzymosterol
    C04840 3beta-Hydroxy-4beta-methyl-5alpha-cholest-7-ene-4alpha-carboxylate
    C15808 4alpha-Methylzymosterol-4-carboxylate
    C17891 Cryptogenin
    C15633 5,6-24(S),25-Diepoxycholesterol
    C22136 Zymosterone
    C03238 5alpha-Cholestan-3-one
    C03091 5beta-Cholestan-3-one
    C05416 5-Cholestene
    C05449 3alpha,7alpha-Dihydroxy-5beta-24-oxocholestanoyl-CoA
    C05467 3alpha,7alpha,12alpha-Trihydroxy-5beta-24-oxocholestanoyl-CoA
    C00477 Ecdysone
    C02633 20-Hydroxyecdysone
    C16500 20,26-Dihydroxyecdysone
    C02513 3-Dehydroecdysone
    C16495 2-Deoxyecdysone
    C16493 2,22,25-Trideoxyecdysone
    C08811 Ajugasterone C
    C08819 Inokosterone
    C08835 Ponasterone A
    C08834 Polypodine B
    C19819 Cucurbitadienol
    C21841 11-Oxocucurbitadienol
    C22436 11-Carbonyl-20beta-hydroxycucurbitadienol
    C22437 11-Carbonyl-2beta,20beta-dihydroxycucurbitadienol
    C22433 19-Hydroxycucurbitadienol
    C22434 19,25-Dihydroxycucurbitadienol
    C22435 Deacetylcucurbitacin C
    C08793 Cucurbitacin A
    C08794 Cucurbitacin B
    C08795 Cucurbitacin C
    C08796 Cucurbitacin D
    C08797 Cucurbitacin E
    C08798 Cucurbitacin F
    C08799 Cucurbitacin H
    C08800 Cucurbitacin I
    C08801 Cucurbitacin J
    C08802 Cucurbitacin L
    C08803 Cucurbitacin O
    C08804 Cucurbitacin P
    C08805 Cucurbitacin Q
    C08806 Cucurbitacin S
    C08807 11-Deoxocucurbitacin I
  ST0102 Steryl esters
    C02530 Cholesterol ester
    C11251 Cholesteryl palmitate
    C15441 Cholesteryl linoleate
    C14641 Cholesteryl oleate
    C02681 Ecdysone palmitate
  ST0103 Ergosterols and C24-methyl derivatives
    C01694 Ergosterol
    C04525 Fecosterol
    C01789 Campesterol
    C21106 24-epi-Campesterol
    C08813 Brassicasterol
    C15781 24-Methylenecholesterol
    C11522 24-Methylenelophenol
    C22119 3beta-Hydroxyergosta-7,24(24(1))-dien-4alpha-carboxylate
    C22122 Episterone
    C15787 Campestanol
    C15777 Episterol
    C15795 22alpha-Hydroxy-campesterol
    C16251 3-epi-6-Deoxocathasterone
    C16252 (22R,23R)-22,23-Dihydroxycampesterol
    C16253 (22R,23R)-22,23-Dihydroxy-campest-4-en-3-one
    C15799 6-Deoxoteasterone
    C15791 Teasterone
    C15785 Campest-4-en-3-one
    C15786 5alpha-Campestan-3-one
    C15798 6-Deoxocathasterone
    C15800 3-Dehydro-6-deoxoteasterone
    C15801 6-Deoxotyphasterol
    C15802 6-Deoxocastasterone
    C15803 6alpha-Hydroxycastasterone
    C19873 26-Hydroxycastasterone
    C15794 Castasterone
    C15793 Typhasterol
    C15792 3-Dehydroteasterone
    C15790 Cathasterone
    C15789 6-Oxocampestanol
    C15788 6alpha-Hydroxycampestanol
    C15780 5-Dehydroepisterol
    C15797 22alpha-Hydroxy-5alpha-campestan-3-one
    C15796 22alpha-Hydroxy-campest-4-en-3-one
    C11508 4alpha-Methyl-5alpha-ergosta-8,14,24(28)-trien-3beta-ol
    C04416 5alpha-Ergosta-7,22-diene-3beta,5-diol
    C05440 Ergosta-5,7,22,24(28)-tetraen-3beta-ol
    C15784 Campest-4-en-3beta-ol
    C08829 Makisterone B
    C04084 Pregna-4,9(11)-diene-3,20-dione
    C15776 4alpha-Methylfecosterol
    C08823 Lichesterol
    C01943 Obtusifoliol
    C14157 Stylisterol A
    C14158 Stylisterol B
    C14159 Stylisterol C
    C14160 Hatomasterol
  ST0104 Stigmasterols and C24-ethyl derivatives
    C05442 Stigmasterol
    C01753 Sitosterol
    C08836 Poriferasterol
    C08840 alpha-Spinasterol
    C08821 Isofucosterol
    C08817 Fucosterol
    C03910 (24R,24'R)-Fucosterol epoxide
    C08810 Ajugalactone
    C08816 Cyasterone
    C15782 Delta7-Avenasterol
    C15783 5-Dehydroavenasterol
    C11523 24-Ethylidene lophenol
    C22120 4alpha-Carboxy-stigmasta-7,24(24(1))-dien-3beta-ol
    C22123 Avenastenone
    C08839 Schottenol
    C19644 Stigmastanol
  ST0105 C24-propyl sterols and derivatives
  ST0106 Gorgosterols and derivatives
    C19655 Gorgosterol
  ST0107 Furostanols and derivatives
  ST0108 Spirostanols and derivatives
    C00765 Digitonin
    C08896 Digitogenin
    C08885 Agavoside A
    C08913 Smilagenin
    C03963 (25S)-5beta-Spirostan-3beta-ol
    C08886 Asparagoside A
    C08914 Tigogenin
    C08899 Gitogenin
    C08902 Hecogenin
    C16819 Neotigogenin
    C08890 Convallagenin A
    C08898 Diosgenin
    C08909 Ruscogenin
    C08918 Yamogenin
    C08897 Dioscin
  ST0109 Furospirostanols and derivatives
    C04715 Nuatigenin
    C04859 Nuatigenin 3beta-D-glucopyranoside
  ST0110 Cycloartanols and derivatives
    C08830 24-Methylenecycloartanol
    C22116 3beta-Hydroxy-4beta,14alpha-dimethyl-9beta,19-cyclo-5alpha-ergost-24(24(1))-en-4alpha-carboxylate
    C22121 Cycloeucalenone
    C01902 Cycloartenol
    C17538 Cimigenol
    C08920 Abrusoside A
    C11513 (24R)-24-Methylcycloarta-25-en-3-beta-ol
    C02141 Cycloeucalenol
  ST0111 Calysterols and cyclopropyl sidechain derivatives
  ST0112 Cardanolides and derivatives
    C08859 Cymarin
    C08869 Helveticoside
    C08881 k-Strophanthoside
    C08877 Rhodexin A
    C08856 Thevetin B
    C08861 Diginatin
    C08858 Convallatoxin
    C08874 Lokundjoside
    C08862 Digitalin
    C08848 Antioside
    C08866 Gitoxin
    C06955 Digitoxin
    C08882 Thevetin A
    C08843 Adonitoxin
    C08876 Neriifolin
    C01443 Ouabain
    C06956 Digoxin
    C08854 Calactin
    C08855 Calotropin
    C08849 Asclepin
    C08883 Uscharidin
  ST0113 Bufanolides and derivatives
    C16922 Bufalin
    C08880 Scilliroside
    C08867 Hellebrigenin 3-acetate
    C08868 Hellebrin
    C16969 Hellebrigenin
    C08879 Scillaren A
    C16923 Bufotalin
    C17072 Telocinobufagin
    C16962 Gamabufogenin
    C17058 Resibufogenin
    C16931 Cinobufagin
  ST0114 Brassinolides and derivatives
    C08814 Brassinolide
    C11049 24-epi-Brassinolide
    C11050 25-Hydroxy-24-epi-brassinolide
    C11051 26-Hydroxy-24-epi-brassinolide
    C19874 26-Hydroxybrassinolide
    C17735 7-Oxatyphasterol
    C17733 7-Oxateasterone
  ST0115 Solanidines and alkaloid derivatives
    C10826 Tomatidine
    C10822 Solasodine
    C06543 Solanidine
    C10827 Tomatine
    C10824 Solasonine
    C10820 Solanine
  ST0116 Withanolides and derivatives
    C08635 Taccalonolide A
    C08841 Withaferin A
    C08842 Withanolide D
  ST0117 Homo-aro-cholesterols and derivatives
ST02 Steroids
  ST0201 C18 steroids (estrogens) and derivatives
    C00468 Estrone
    C00951 Estradiol-17beta
    C02537 Estradiol-17alpha
    C02538 Estrone 3-sulfate
    C03935 6beta-Hydroxyestradiol-17beta
    C04300 Estradiol-17alpha 3-D-glucuronoside
    C04806 17alpha-(N-Acetyl-D-glucosaminyl)-estradiol 3-D-glucuronoside
    C05141 Estriol
    C05298 2-Hydroxyestrone
    C05299 2-Methoxyestrone
    C05300 16alpha-Hydroxyestrone
    C05301 2-Hydroxyestradiol-17beta
    C05302 2-Methoxyestradiol-17beta
    C05503 17beta-Estradiol 3-(beta-D-glucuronide)
    C05504 16alpha,17beta-Estriol 16-(beta-D-glucuronide)
    C07534 17alpha-Ethinyl estradiol
    C07619 Quinestrol
    C08357 Estradiol-17beta 3-sulfate
    C08358 2-Methoxyestrone 3-sulfate
    C08359 2-Methoxyestradiol-17beta 3-sulfate
    C11131 2-Methoxy-estradiol-17beta 3-glucuronide
    C11132 2-Methoxyestrone 3-glucuronide
    C11133 Estrone 3-glucuronide
    C11228 Estramustine
    C11237 17beta-Estradiol 17-(beta-D-glucuronide)
    C11288 16alpha,17beta-Estriol 3-(beta-D-glucuronide)
    C11289 17beta-Estradiol 3-sulfate-17-(beta-D-glucuronide)
    C11346 16alpha,17beta-Estriol 17-(beta-D-glucuronide)
    C12859 Estradiol valerate
    C13077 Estradiol dipropionate
    C14303 Equilenin
    C14392 Equilin
    C14209 4-Hydroxy-17beta-estradiol
    C07254 Nandrolone
    C14383 16-Ketoestradiol
    C14441 16-Ketoestrone
  ST0202 C19 steroids (androgens) and derivatives
    C00280 Androst-4-ene-3,17-dione
    C00523 3alpha-Hydroxy-5alpha-androstan-17-one
    C00535 17beta-Hydroxy-4-androsten-3-one
    C00674 5alpha-Androstane-3,17-dione
    C01227 3beta-Hydroxyandrost-5-en-17-one
    C01554 5alpha-Androstane
    C03027 Testosterone acetate
    C03772 5beta-Androstane-3,17-dione
    C03852 Androstan-3alpha,17beta-diol
    C03917 17beta-Hydroxy-5alpha-androstan-3-one
    C04295 3beta,17beta-Dihydroxyandrost-5-ene
    C04373 3alpha-Hydroxy-5beta-androstan-17-one
    C04555 3beta-Hydroxyandrost-5-en-17-one 3-sulfate
    C04676 3-Oxo-13,17-secoandrost-4-ene-17,13alpha-lactone
    C04793 3,4-Dihydroxy-9,10-secoandrosta-1,3,5(10)-triene-9,17-dione
    C04844 3-Hydroxy-5,9,17-trioxo-4,5:9,10-disecoandrosta-1(10),2-dien-4-oate
    C05139 16alpha-Hydroxydehydroepiandrosterone
    C05140 16alpha-Hydroxyandrost-4-ene-3,17-dione
    C05284 11beta-Hydroxyandrost-4-ene-3,17-dione
    C05290 19-Hydroxyandrost-4-ene-3,17-dione
    C05291 7alpha-Hydroxytestosterone
    C05293 5beta-Dihydrotestosterone
    C05294 17beta,19-Dihydroxyandrost-4-en-3-one
    C05295 19-Oxotestosterone
    C05296 7alpha-Hydroxyandrost-4-ene-3,17-dione
    C05297 19-Oxoandrost-4-ene-3,17-dione
    C07198 Methyltestosterone
    C07632 Androstane-3,17-diol
    C07635 Epiandrosterone
    C08156 Testosterone cypionate
    C08157 Testosterone enanthate
    C08158 Testosterone propionate
    C11134 Testosterone 17beta-(beta-D-glucuronide)
    C11135 Androsterone 3-glucuronide
    C12525 5alpha-Androstan-3beta,17beta-diol
    C14631 5-Androstene-3beta,16alpha-diol
    C14493 Methandriol
    C14475 Bolasterone
    C14502 Boldenone
    C14490 Stenbolone
    C14497 6beta-Hydroxytestosterone
    C01618 Testolate
    C02197 Testolactone
    C14606 3alpha,11beta-Dihydroxy-5alpha-androstane-17-one
    C14671 11-Ketoandrosterone
    C18045 7alpha-Hydroxydehydroepiandrosterone
    C14210 4-Androstenediol
    C15377 1-Testosterone
    C14256 11-Ketotestosterone
  ST0203 C21 steroids (gluco/mineralocorticoids, progestogins) and derivatives
    C00735 Cortisol
    C00762 Cortisone
    C01124 18-Hydroxycorticosterone
    C02140 Corticosterone
    C02821 Cortisol 21-acetate
    C02822 Cortisol 21-sulfate
    C03205 11-Deoxycorticosterone
    C05469 4,5beta-Dihydrocortisone
    C03588 4,5alpha-Dihydrocortisone
    C05028 Norethindrone
    C05470 Urocortisone
    C05472 Urocortisol
    C05476 Tetrahydrocorticosterone
    C05488 11-Deoxycortisol
    C05490 11-Dehydrocorticosterone
    C05497 21-Deoxycortisol
    C07004 Fludrocortisone
    C07629 Desogestrel
    C08149 Levonorgestrel
    C08151 Megestrol acetate
    C08153 Norgestrel
    C08173 Cortisone acetate
    C08176 Hydrocortisone cypionate
    C08186 Fludrocortisone acetate
    C12656 Paramethasone acetate
    C12724 Ethynodiol diacetate
    C12811 Allylestrenol
    C12888 Hydrocortisone succinate
    C13037 Lynestrenol
    C13358 Hydrocortisone butyrate propionate
    C13422 Hydrocortisone caproate
    C01780 Aldosterone
    C01953 Pregnenolone
    C05138 17alpha-Hydroxypregnenolone
    C13712 Allopregnanolone
    C13713 Allotetrahydrodeoxycorticosterone
    C14594 3alpha,17alpha,21-Trihydroxy-5beta-pregnan-20-one
    C18040 5alpha-Dihydrodeoxycorticosterone
    C05487 17alpha,21-Dihydroxypregnenolone
    C18039 Aldosterone hemiacetal
    C05479 5beta-Pregnane-3,20-dione
    C14677 1-Dehydroprogesterone
    C14654 12alpha-Hydroxyprogesterone
    C00410 Progesterone
    C04379 9,11alpha-Epoxypregn-4-ene-3,20-dione
    C01176 17alpha-Hydroxyprogesterone
    C00891 Pregnan-21-al
    C03207 16-Dehydroprogesterone
    C06392 16,17-Didehydropregnenolone
    C08837 Poststerone
    C05489 11beta,17alpha,21-Trihydroxypregnenolone
    C05485 21-Hydroxypregnenolone
    C05498 11beta-Hydroxyprogesterone
    C04042 20alpha-Hydroxy-4-pregnen-3-one
    C03681 5alpha-Pregnane-3,20-dione
    C06391 Algestone
    C06390 16alpha-Hydroxypregnenolone
    C15484 Isopregnanolone
    C00892 Pregnan-21-ol
    C05480 Pregnanolone
    C07119 Medroxyprogesterone
    C07120 Megestrol
    C07369 Prednisolone
    C07370 Prednisone
    C04108 20-Hydroxy-3-oxopregn-4-en-21-al
    C03748 16alpha-Hydroxyprogesterone
    C04518 17alpha,20alpha-Dihydroxypregn-4-en-3-one
    C03747 11alpha-Hydroxyprogesterone
    C11825 3beta-Hydroxy-5beta-pregnane-20-one
    C05475 11beta,21-Dihydroxy-5beta-pregnane-3,20-dione
    C05473 11beta,21-Dihydroxy-3,20-oxo-5beta-pregnan-18-al
    C05474 3alpha,11beta,21-Trihydroxy-20-oxo-5beta-pregnan-18-al
    C05477 21-Hydroxy-5beta-pregnane-3,11,20-trione
    C05478 3alpha,21-Dihydroxy-5beta-pregnane-11,20-dione
    C05484 Pregnanediol
    C18042 5alpha-Pregnane-3alpha,20alpha-diol
    C05471 Dihydrocortisol
    C05481 Cortolone
    C05482 Cortol
ST03 Secosteroids
  ST0301 Vitamin D2 and derivatives
    C01694 Ergosterol
    C04416 5alpha-Ergosta-7,22-diene-3beta,5-diol
    C05440 Ergosta-5,7,22,24(28)-tetraen-3beta-ol
    C05441 Vitamin D2
    C06957 Dihydrotachysterol
    C08127 Paricalcitol
    C08211 Doxercalciferol
  ST0302 Vitamin D3 and derivatives
    C01164 Provitamin D3
    C01561 Calcidiol
    C05443 Vitamin D3
    C07711 Previtamin D3
    C07712 Secalciferol
    C18230 Calcitroic acid
    C12919 1-alpha,24(R)-Dihydroxyvitamin D3
    C01673 Calcitriol
    C18231 Calcitetrol
  ST0303 Vitamin D4 and derivatives
    C18192 Vitamin D4
  ST0304 Vitamin D5 and derivatives
    C18193 Vitamin D5
  ST0305 Vitamin D6 and derivatives
  ST0306 Vitamin D7 and derivatives
ST04 Bile acids and derivatives
  ST0401 C24 bile acids, alcohols, and derivatives
    C00695 3alpha,7alpha,12alpha-Trihydroxy-5beta-cholanic acid
    C01292 3alpha,7alpha-Dihydroxy-12-oxo-5beta-cholanic acid
    C02528 3alpha,7alpha-Dihydroxy-5beta-cholanic acid
    C03070 3-Oxo-5beta-cholanic acid
    C03990 3alpha-Hydroxy-5beta-cholanic acid
    C04483 3alpha,12alpha-Dihydroxy-5beta-cholanic acid
    C04643 3alpha,12alpha-Dihydroxy-7-oxo-5beta-cholanic acid
    C04661 3alpha,7alpha,12beta-Trihydroxy-5beta-cholanic acid
    C07880 Ursodeoxycholic acid
    C11637 3alpha,12alpha-Dihydroxy-5beta-chol-6-enoic acid
    C13154 3,7,12-Triketo-5beta-cholanoic acid
    C17661 Isodeoxycholate
    C17662 Isoursodeoxycholate
    C17664 Allochenodeoxycholate
    C17687 Allodeoxycholate
    C17737 Allocholic acid
    C17658 Isolithocholate
    C15517 Hyodeoxycholate
    C15515 Murideoxycholate
    C17660 Isochenodeoxycholate
    C17646 12-Epideoxycholic acid
    C20865 3beta,12alpha-Dihydroxy-5beta-cholanoate
    C17650 Vulpecholate
    C17649 Hyocholate
    C17727 omega-Muricholate
    C17647 alpha-Muricholate
    C17726 beta-Muricholate
    C17644 Ursocholate
    C17668 Haemulcholate
    C17654 beta-Phocaecholate
    C17667 Avicholate
    C17657 Bitocholate
    C15375 Apocholic acid
    C15568 7alpha,12alpha-Dihydroxy-3-oxochol-4-enoate
    C15569 12alpha-Hydroxy-3-oxochola-4,6-dienoate
    C17651 alpha-Phocaecholic acid
    C16258 Petromyzonol
    C20868 Cygnocholate
    C20867 Avideoxycholate
    C20866 Alloavicholate
    C15560 Deoxycholoyl-CoA
    C05337 Chenodeoxycholoyl-CoA
    C01794 Choloyl-CoA
  ST0402 C26 bile acids, alcohols, and derivatives
    C01921 3alpha,7alpha,12alpha-Trihydroxy-5beta-cholan-24-oylglycine
    C02592 Taurolithocholate
    C03642 Taurolithocholate sulfate
    C05122 Taurocholic acid
    C05464 Glycodeoxycholic acid
    C05465 Taurochenodeoxycholic acid
    C05466 Glycochenodeoxycholic acid
    C05683 2-Aminoethylphosphocholic acid
    C11301 Sulfolithocholylglycine
  ST0403 C27 bile acids, alcohols, and derivatives
    C01301 3alpha,7alpha,12alpha-Trihydroxy-5beta-cholestan-26-al
    C04554 3alpha,7alpha-Dihydroxy-5beta-cholestanoic acid
    C04722 3alpha,7alpha,12alpha-Trihydroxy-5beta-cholestanoic acid
    C05444 3alpha,7alpha,26-Trihydroxy-5beta-cholestane
    C05445 3alpha,7alpha-Dihydroxy-5beta-cholestan-26-al
    C05446 3alpha,7alpha,12alpha,26-Tetrahydroxy-5beta-cholestane
    C05451 7alpha-Hydroxy-5beta-cholestan-3-one
    C05452 3alpha,7alpha-Dihydroxy-5beta-cholestane
    C05454 3alpha,7alpha,12alpha-Trihydroxy-5beta-cholestane
    C16890 5alpha-Cyprinol
    C06341 7alpha,27-Dihydroxycholesterol
    C17332 7alpha,25-Dihydroxy-4-cholesten-3-one
    C05453 7alpha,12alpha-Dihydroxy-5beta-cholestan-3-one
    C17339 4-Cholesten-7alpha,12alpha-diol-3-one
    C05455 7alpha-Hydroxycholest-4-en-3-one
    C05458 7alpha,12alpha-Dihydroxy-5alpha-cholestan-3-one
    C17337 7alpha-Hydroxy-3-oxo-4-cholestenoate
    C17336 7alpha,26-Dihydroxy-4-cholesten-3-one
    C08127 Paricalcitol
    C15520 Cholest-5-ene-3beta,7alpha,25-triol
    C15518 (24S)-Cholest-5-ene-3beta,7alpha,24-triol
    C17331 7alpha,24-Dihydroxy-4-cholesten-3-one
    C16260 Scymnol
    C05499 17alpha,20alpha-Dihydroxycholesterol
    C17333 3beta-Hydroxy-5-cholestenoate
    C17335 3beta,7alpha-Dihydroxy-5-cholestenoate
    C20839 (25R)-3-Oxocholest-4-en-26-oate
    C21076 Delta4-Dafachronic acid
    C05450 3alpha,7alpha,12alpha,24-Tetrahydroxy-5beta-cholestanoyl-CoA
    C15614 (24R,25R)-3alpha,7alpha,12alpha,24-Tetrahydroxy-5beta-cholestanoyl-CoA
    C15613 (25R)-3alpha,7alpha,12alpha-Trihydroxy-5beta-cholestan-26-oyl-CoA
    C17345 (25R)-3alpha,7alpha-Dihydroxy-5beta-cholestanoyl-CoA
    C17346 (25S)-3alpha,7alpha-Dihydroxy-5beta-cholestanoyl-CoA
    C05447 (24E)-3alpha,7alpha-Dihydroxy-5beta-cholest-24-enoyl-CoA
    C17343 (25S)-3alpha,7alpha,12alpha-Trihydroxy-5beta-cholestan-26-oyl-CoA
    C05460 (24E)-3alpha,7alpha,12alpha-Trihydroxy-5beta-cholest-24-enoyl-CoA
    C05448 (24R,25R)-3alpha,7alpha,24-Trihydroxy-5beta-cholestanoyl-CoA
    C05449 3alpha,7alpha-Dihydroxy-5beta-24-oxocholestanoyl-CoA
  ST0404 C28 bile acids, alcohols, and derivatives
  ST0405 C22 bile acids, alcohols, and derivatives
  ST0406 C23 bile acids, alcohols, and derivatives
  ST0407 C25 bile acids, alcohols, and derivatives
  ST0408 C29 bile acids, alcohols, and derivatives
